Regulon: MtaR regulon
Species: Streptococcus sanguinis SK36
Database: RegPrecise 3
Biological process: Methionine metabolism
Effector: Homocysteine
Regulator family: LysR
Regulator locus tag: SSA_1245
Regulog: MtaR - Streptococcaceae
Regulator type: Transcription factor
Regulation mode: repressor
Size: 8 genes in 6 operons
Method: comparative genomics reconstruction; positions are relative to the first gene's start codon

Regulated operons:
- metB-csd. Site: TATAGTTTCAAACTATA at -44 (score 6.4). Genes: metB (SSA_1737): Cystathionine gamma-synthase (EC 2.5.1.48); csd (SSA_1736): Cysteine desulfurase (EC 2.8.1.7).
- metE2. Site: AATAGTTTTCGGCTATA at -83 (score 5.2). Genes: metE2 (SSA_0917): Methionine synthase II, vitamin-B12 independent (EC 2.1.1.14).
- metK. Site: TATAGTTTTAATCTATA at -157 (score 6.3). Genes: metK (SSA_1495): S-adenosylmethionine synthetase (EC 2.5.1.6).
- metA. Sites: CATAGTTTCTAACTATA at -145 (score 5.8); TATAATTGAAAACTATA at -111 (score 5.4). Genes: metA (SSA_1420): Homoserine O-succinyltransferase (EC 2.3.1.46).
- COG1878. Site: TATAGCTTCAAACTATA at -178 (score 6). Genes: COG1878 (SSA_1535): Metal-dependent hydrolase (EC 3.-.-.-).
- metE-metF. Sites: CATAATTTCTACCTATA at -180 (score 4.8); TATAGTTTTAGACTATA at -97 (score 6.3). Genes: metE (SSA_0416): 5-methyltetrahydropteroyltriglutamate--homocysteine methyltransferase (EC 2.1.1.14); metF (SSA_0417): 5,10-methylenetetrahydrofolate reductase (EC 1.5.1.20).
